SP5 (Homo sapiens): relations recorded in Comparative Toxicogenomics Database
This database curates links between chemicals and genes. Its gene-to-gene pairs are inferred by rule, often only because both genes are linked to the same chemical, so the cited papers may not show a direct effect.

SP5 has its expression controlled by NOG [PMID 27188386]; PPARA [PMID 19710929].
SP5 is affected by 2,3,7,8-tetrachlorodibenzodioxine [PMID 20106945, 21632981, 26238291]; CGP 52608 [PMID 28238834]; N(alpha)-methyl-L-tryptophan [PMID 31054353]; N-nitrosodiethylamine [PMID 21527772]; Resveratrol [PMID 23557933]; Silver [PMID 26014281]; aldehyde [PMID 25014914]; all-trans-retinoic acid [PMID 33167477]; aristolochic acid A [PMID 33212167]; azathioprine [PMID 22623647]; benzo[a]pyrene [PMID 20106945, 21569818, 21632981, 22316170, 26238291, 27901495]; bilirubin IXalpha [PMID 20196124]; bis(2-ethylhexyl) phthalate [PMID 31163220]; bisphenol A [PMID 30903817]; butanal [PMID 26079696]; caffeine [PMID 35688186]; carbamazepine [PMID 25979313]; copper(II) sulfate [PMID 19549813]; cyclosporin A [PMID 20106945, 25562108]; dexamethasone [PMID 25136773]; dorsomorphin [PMID 27188386]; entinostat [PMID 26272509, 27188386]; genistein [PMID 25136773]; lead(0) [PMID 31636367]; menadione [PMID 20044591].
SP5 is affected by mercury dibromide [PMID 27188386]; methylmercury chloride [PMID 23179753, 26272509, 27188386, 28001369]; p-chloromercuribenzoic acid [PMID 26272509, 27188386]; panobinostat [PMID 26272509, 27188386]; pentanal [PMID 26079696]; phenylmercury acetate [PMID 26272509, 27188386]; pirinixic acid [PMID 19710929]; poly(ethylene glycol) [PMID 24888373]; propanal [PMID 26079696]; quercetin [PMID 21632981]; silicon dioxide [PMID 25895662]; thimerosal [PMID 27188386]; trichostatin A [PMID 24935251, 26272509, 27188386]; urethane [PMID 28818685]; valproic acid [PMID 24383497, 25979313]; vorinostat [PMID 26272509, 27188386].
SP5 is in a complex with RORA.